MNXR200834: reaction in the MetaNetX namespace

Reaction: 2 oxidized [2Fe-2S]-[ferredoxin] (MNXM1089881) + dec-9-ynoyl-[ACP] (MNXM1563218) + 2 H2O (WATER) = 2 reduced [2Fe-2S]-[ferredoxin] (MNXM1089882) + dec-9-enoyl-[ACP] (MNXM1563217) + O2 (MNXM735438)
Not balanced or not checked.
Compounds:
- oxidized [2Fe-2S]-[ferredoxin] (MNXM1089881; rheaG:10000)
- dec-9-ynoyl-[ACP] (MNXM1563218; rheaG:16917)
- H2O (WATER; mnx:WATER), H2O, charge 0, SMILES [H]O[H]
- reduced [2Fe-2S]-[ferredoxin] (MNXM1089882; rheaG:10001)
- dec-9-enoyl-[ACP] (MNXM1563217; rheaG:16916)
- O2 (MNXM735438; chebi:15379), O2, charge 0, SMILES O=O

The same reaction in each source database:
- Rhea 65824: dec-9-enoyl-[ACP] + 2 reduced [2Fe-2S]-[ferredoxin] + O2 + 2 H(+) = dec-9-ynoyl-[ACP] + 2 oxidized [2Fe-2S]-[ferredoxin] + 2 H2O
